Caption: A brief biosynthetic pathway of shikonins. Dotted arrows: uncharacterized reactions
Paper: Establishment of the hairy root culture of Echium plantagineum L. and its shikonin production. Jiang-Yan Fu, et al. 3 Biotech. 2020 Oct;10(10):429. PMC7486359, F1
Pathway figure: Establishment of the hairy root culture of Echium plantagineum L. and its shikonin production
